iNRG857_1313: Lipopolysaccharide Biosynthesis Recycling
Organism: Escherichia coli O83:H1 str. NRG 857C
2 reactions and 6 genes.

- Periplasmic lipid A binding protein + 1' Phosphoethanolamin lipidIVa -> 1' Phosphoethanolamin lipidIVa in the periplasm. Phosphoethanolamine lipid IVa transport via vector periplasm to extracellular, encoded by (NRG857_15875 and NRG857_21670 and NRG857_21675) or (NRG857_15875 and NRG857_21670 and NRG857_21675 and NRG857_15865).
- 1' Phosphoethanolamin lipidIVa [periplasm] -> Periplasmic lipid A binding protein [periplasm] + 1' Phosphoethanolamin lipidIVa [extracellular space]. Phosphoethanolamine lipid IVa transport via vector periplasm to extracellular, encoded by NRG857_00290 and NRG857_02920.